Kinetic measurements of one enzymatic reaction
Gallus gallus: retinol O-fatty-acyltransferase (EC 2.3.1.76). Source: Chicken retinas contain a retinoid isomerase activity that catalyzes the direct conversion of all-trans-retinol to 11-cis-retinol (PMID 16128572).
  - forward direction; tissue retina; rate law Michaelis-Menten; pH 8, 37 °C; concentration(Palmitoyl-CoA) 0.0001 M, Km(Retinol) 1.09e-05 M, concentration(Retinol) 0 to 5e-05 M, concentration(unknown compound) 1.33 mg/ml, Vmax 4.667e-09 mol s^-1 g^-1
  - forward direction; tissue retina; rate law Michaelis-Menten; pH 8, 37 °C; concentration(Palmitoyl-CoA) 0 to 0.0001 M, Km(Palmitoyl-CoA) 1.32e-05 M, Vmax 4.5e-09 mol s^-1 g^-1, concentration(Retinol) 5e-05 M, concentration(unknown compound) 1.33 mg/ml
Homo sapiens: retinol O-fatty-acyltransferase (EC 2.3.1.76).
  - forward direction; rate law Competitive inhibition; recombinant; pH 7.4, 37 °C; Ki(XP620) 4.5e-08 M, concentration(unknown compound) 0.25 mg/ml, concentration(Palmitoyl-CoA) 0.00012 M
Homo sapiens: retinol O-fatty-acyltransferase (EC 2.3.1.76). Source: Acyl coenzyme A dependent retinol esterification by acyl coenzyme A: diacylglycerol acyltransferase 1 (PMID 16214399).
  - forward direction; tissue CACO-2 cell; inhibited by XP620
  values for wildtype, pH 7.4, 37.0 °C: Km(Retinol) 2.59e-05 M, Km(Palmitoyl-CoA) 1.39e-05 M
Homo sapiens: retinol O-fatty-acyltransferase (EC 2.3.1.76), DGAT1 (O75907). Source: Acyl coenzyme A dependent retinol esterification by acyl coenzyme A: diacylglycerol acyltransferase 1 (PMID 16214399).
  - forward direction; rate law Michaelis-Menten; recombinant; pH 7.4, 37 °C; concentration(Palmitoyl-CoA) 0.00015 M, concentration(Retinol) 0 to 0.0002 M, Km(Retinol) 2.59e-05 ± 2.1e-06 M, concentration(unknown compound) 0.25 mg/ml
  - forward direction; rate law Michaelis-Menten; recombinant; pH 7.4, 37 °C; concentration(Retinol) 0.0002 M, concentration(unknown compound) 0.25 mg/ml, Km(Palmitoyl-CoA) 1.39e-05 ± 3e-07 M, concentration(Palmitoyl-CoA) 0 to 0.0002 M
  - forward direction; inhibited by XP620

Reaction: Palmitoyl-CoA + Retinol <-> Coenzyme A + All-trans-Retinyl palmitate (SABIO-RK)
Pathways: Metabolic pathways; Retinol metabolism
KEGG Reaction: R02367
MetaNetX Reaction: MNXR146587
Rhea Reaction: 38178
MetaCyc Reaction: RXN-12547